Organism: Candida tropicalis (strain ATCC MYA-3404 / T1) (Yeast)

Member: Phosphatidylethanolamine N-methyltransferase, gene CHO2, UniProt C5M4D4, EC 2.1.1.17
  a 1,2-diacyl-sn-glycero-3-phosphoethanolamine + S-adenosyl-L-methionine = a 1,2-diacyl-sn-glycero-3-phospho-N-methylethanolamine + S-adenosyl-L-homocysteine + H(+) [RHEA:11164]
  Location: Endoplasmic reticulum membrane; Multi-pass membrane protein
  Evidence for the pathway: by sequence model

Pathway: phosphatidylcholine biosynthesis (phospholipid metabolism) in Candida tropicalis (strain ATCC MYA-3404 / T1) (Yeast).
